Interactions between feto-placental EVs and maternal decidual leukocytes secondary lymphoid tissues
Extracellular Vesicles and Immune Response During Pregnancy: A Balancing Act. Adrian E. Morelli, et al. Immunol Rev. ;308(1):105-122. PMC9189022, F2

Fetal tissues are noted in red shades, and maternal tissues in blue shades. The figure bottom compares mechanisms of allorecognition in the field of transplantation (gray shaded area) vs pregnancy, highlighting current knowledge. In mouse gestation, DCs develop relatively late, and a fairly low number of maternal leukocytes traffic to the fetal tissues. Thus, maternal T cells are unable to recognize allo-MHC molecules on fetal DCs mobilized to the mother’s SLTs (via the direct allorecognition pathway). Furthermore, because trophoblastic EVs do not express classic (highly polymorphic) MHC molecules on their surface, they are not recognized by directly alloreactive T cells on the surface of maternal APCs, when cross-dressed with the EVs (via the semi-direct allorecognition pathway, gray shaded area). Instead, feto-placental EVs may interact with maternal decidual uNK cells, macrophages, T cells, blood vessel cells, and decidual stromal cells, or traffic through peripheral blood or lymph to the maternal SLTs (spleen, uterus-draining lymph nodes), where the EVs are internalized and processed by maternal APCs (bottom blue shaded area.) In mice, fetus-derived antigenic peptides are presented within maternal MHC molecules by maternal APCs (likely conventional DCs) to T cells via the canonical pathway (also known, in transplantation, as the indirect pathway.) Feto-placental EVs could also be presented to maternal B cells by subcapsular sinus (SCS) macrophages in lymph nodes (or analogue macrophages in the spleen) of by follicular DCs located deep in B cell follicles.
